MNXR194734: reaction in the MetaNetX namespace

Reaction: digoxin [side 1] = digoxin [side 2]
Mass and charge balanced. Transport between compartments.
Compounds:
- digoxin (MNXM1137714; chebi:4551), C41H64O14, charge 0, SMILES C[C@H]1O[C@@H](O[C@H]2[C@@H](O)C[C@H](O[C@H]3[C@@H](O)C[C@H](O[C@H]4CC[C@@]5(C)[C@H](CC[C@@H]6[C@@H]5C[C@@H](O)[C@]5(C)[C@@H](C7=CC(=O)OC7)CC[C@]65O)C4)O[C@@H]3C)O[C@@H]2C)C[C@H](O)[C@@H]1O

The same reaction in each source database:
- SABIO-RK 15266: Digoxin [inside] <=> Digoxin [outside]
